EC 2.7.7.15: choline-phosphate cytidylyltransferase (BRENDA) (part 2 of 3)

Veitch, D.P.; Gilham, D.; Cornell, R.B. The role of histidine residues in the HXGH site of CTP:phosphocholine cytidylyltransferase in CTP binding and catalysis (1998), Eur. J. Biochem., 255, 227-234.
Organisms: Rattus norvegicus
Reaction and mechanism: CTP + phosphocholine = diphosphate + CDP-choline (catalytic mechanism)
Substrates and products: CTP + choline phosphate -> diphosphate + CDPcholine
Inhibitors (-): Urea (50% inhibition of wild-type enzyme at 0.75 M, 50% inhibition of H92N mutant enzyme at 0.35 M, 50% inhibition of H92Q mutant enzyme at 0.2 M)
KM: 0.34 mM for CTP (wild-type, purified enzyme, 37°C); 0.37 mM for CTP (H89N mutant, cytosolic enzyme, 37°C); 0.48 mM for phosphocholine (wild-type, cytosolic enzyme, 37°C); 0.5 mM for CTP (H92Q mutant, cytosolic enzyme, 37°C); 0.56 mM for phosphocholine (wild-type, purified enzyme, 37°C); 0.63 mM for CTP (wild-type, cytosolic enzyme, 37°C); 0.8 mM for CTP (H92Q mutant, purified enzyme, 37°C); 0.87 mM for phosphocholine (H92Q mutant, cytosolic and purified enzyme, 37°C); 0.98 mM for phosphocholine (H89N mutant, cytosolic enzyme, 37°C); 1.73 mM for CTP (H92N mutant, purified enzyme, 37°C); 2.4 mM for phosphocholine (H92N mutant, cytosolic enzyme, 37°C); 2.65 mM for phosphocholine (H92N mutant, purified enzyme, 37°C); 4.2 mM for CTP (H92N mutant, cytosolic enzyme, 37°C)
kcat: 0.5 s-1 for phosphocholine (H92N mutant, purified enzyme, 37°C); 1.63 s-1 for phosphocholine (H92Q mutant, purified enzyme, 37°C); 2.22 s-1 for phosphocholine (wild-type, purified enzyme, 37°C)
Localisation: cytosol
Source tissue: liver
Variants: H89A (no enzymatic activity); H89G (no enzymatic activity); H89N (100fold decrease in Vmax); H89Q (no enzymatic activity); H92A (no enzymatic activity); H92G (no enzymatic activity); H92N (reduced Vmax, increased Km); H92Q (mutation has only little effect on substrate binding and Vmax)

Whiting, G.C.; Gillespie, S.H. Investigation of a choline phosphate synthesis pathway in Streptococcus pneumoniae: evidence for choline phosphate cytidylyltransferase activity (1996), FEMS Microbiol. Lett., 143, 279-284.
Organisms: Streptococcus pneumoniae, Streptococcus pneumoniae R36A
Natural substrates and products: CTP + choline phosphate -> diphosphate + CDPcholine (biosynthesis of the choline containing cell wall antigens, teichoic acid and lipoteichoic acid) [Streptococcus pneumoniae, Streptococcus pneumoniae R36A]
Substrates and products: CTP + choline phosphate -> diphosphate + CDPcholine [Streptococcus pneumoniae, Streptococcus pneumoniae R36A]
Specific activity: 0.0048 µmol/min/mg (cell extract) [Streptococcus pneumoniae]

Yang, W.; Boggs, K.P.; Jackowski, S. The association of lipid activators with the amphipathic helical domain of CTP:phosphocholine cytidylyltransferase accelerates catalysis by increasing the affinity of the enzyme for CTP (1995), J. Biol. Chem., 270, 23951-23957.
Organisms: Rattus norvegicus
Substrates and products: CTP + choline phosphate -> diphosphate + CDPcholine
Inhibitors (-): 1-O-octadecyl-2-O-methyl-rac-glycero-3-phosphatidylcholine (ET-18-OCH3, non-hydrolyzable lysophosphatidylcholine analog, competitive with respect to the lipid activator)
KM: 0.5 mM for CTP (delta312-367 mutant, presence of lipid, pH 6.5, 37°C); 0.7 mM for CTP (wild-type, presence of lipid, pH 6.5, 37°C); 13.2 mM for CTP (DELTA257-367 mutant, pH 6.5, 37°C); 13.9 mM for CTP (DELTA312-367 mutant, absence of lipid, pH 6.5, 37°C); 19.2 mM for CTP (DELTA231-367 mutant, pH 6.5, 37°C); 24.7 mM for CTP (wild-type, absence of lipid, pH 6.5, 37°C)
Variants: DELTA delta257-367 exhibits significantly lower specific activity and can not be activated by lipid, deletion mutant DELTA231-367 can not be activated by lipid
Cloning: wild-type and deletion mutants delta312-367, delta231-367 and delta257-367

Yeo, H.J.; Larvor, M.P.; Ancelin, M.L.; Vial, H.J. Plasmodium falciparum CTP:phosphocholine cytidylyltransferase expressed in Escherichia coli: purification, characterization and lipid regulation (1997), Biochem. J., 324, 903-910.
Organisms: Plasmodium falciparum
Substrates and products: CTP + choline phosphate -> diphosphate + CDPcholine (dCTP can replace CTP with reduced activity)
Metals and ions: Mg2+ (maximal activity at 10-40 mM, concentrations above 40 mM are inhibitory); Mn2+ (can partially replace Mg2+, maximal activity at 5 mM, concentrations above 5 mM are inhibitory)
Inhibitors (-): Mg2+ (concentrations above 40 mM are inhibitory); Mn2+ (concentrations above 5 mM are inhibitory); NaCl (inhibitory above 200 mM, 39% inhibition at 300 mM, 67% inhibition at 500 mM); sphingosine
KM: 0.49 mM for phosphocholine (presence of lipid, pH 7.4, 37°C); 0.66 mM for phosphocholine (absence of lipid, pH 7.4, 37°C); 10.9 mM for CTP (presence of lipid, pH 7.4, 37°C); 28.9 mM for CTP (absence of lipid, pH 7.4, 37°C)
Molecular weight: 48000 Da (SDS-PAGE)
Purification: homogeneity

Zhou, J.; Ryan, A.J.; Medh, J.; Mallampalli, R.K. Oxidized lipoproteins inhibit surfactant phosphatidylcholine synthesis via calpain-mediated Cleavage of CTP:phosphocholine cytidylyltransferase (2003), J. Biol. Chem., 278, 37032-37040.
Organisms: Mus musculus, Rattus norvegicus
Substrates and products: CTP + choline phosphate -> diphosphate + CDPcholine [Mus musculus, Rattus norvegicus]
Inhibitors (-): oxidized low density lipoprotein (40% inhibition by increase of enzyme degradation; 75% inhibition by increase of enzyme degradation) [Mus musculus]; oxidized low density lipoprotein [Rattus norvegicus]
Source tissue: alveolar cell [Rattus norvegicus]; epithelial cell [Mus musculus, Rattus norvegicus]; lung [Mus musculus, Rattus norvegicus]
Variants: K238R/K239R/Y240F (increased resistance to calpain cleavage, resistance to enzyme degradation by oxidized low density lipoprotein) [Mus musculus]; deletion mutant lacking the putative membrane binding domain [Rattus norvegicus]

MacDonald, J.I.S.; Kent, C. Identification of phosphorylation sites in rat liver CTP:phosphocholine cytidylyltransferase (1994), J. Biol. Chem., 269, 10529-10537.
Organisms: Rattus norvegicus
Source tissue: liver
Post-translational modification: phosphoprotein (phosphorylation is confined to 15-16 serine residues near the C-terminus)
Purification: wild-type enzyme and peptides after trypsin digestion

Ryan, A.J.; Fisher, K.; Thomas, C.P.; Mallampalli, R.K. Transcriptional repression of the CTP:phosphocholine cytidylyltransferase gene by sphingosine (2004), Biochem. J., 382, 741-750.
Organisms: Mus musculus, Rattus norvegicus
Natural substrates and products: CTP + choline phosphate -> diphosphate + CDP-choline (rate limiting enzyme for the synthesis of phosphatidylcholine) [Mus musculus, Rattus norvegicus]
Substrates and products: CTP + choline phosphate -> diphosphate + CDP-choline [Mus musculus, Rattus norvegicus]
Activators (+): glucosylceramide [Mus musculus, Rattus norvegicus]; Lipids (regulation of activity by reversible association with membrane lipids) [Mus musculus, Rattus norvegicus]
Inhibitors (-): ceramide [Mus musculus, Rattus norvegicus]; lysophosphatidylcholine [Mus musculus, Rattus norvegicus]; sphingosine (sphingosine decreases CCTalpha protein and mRNA level) [Mus musculus, Rattus norvegicus]
Localisation: cytosol [Mus musculus, Rattus norvegicus]; endoplasmic reticulum [Mus musculus, Rattus norvegicus]; membrane (enzyme is activated when bound to vesicles) [Mus musculus, Rattus norvegicus]
Source tissue: lung (alveolar type II epithelial cells) [Rattus norvegicus]; lung (type II epithelia) [Mus musculus]
Post-translational modification: phosphoprotein (enzyme phosphorylation is involved in regulation of activity) [Mus musculus, Rattus norvegicus]
Cloning: expressed in mice [Mus musculus]
Names used: CCTalpha [Mus musculus, Rattus norvegicus]

Taneva, S.G.; Patty, P.J.; Frisken, B.J.; Cornell, R.B. CTP:phosphocholine cytidylyltransferase binds anionic phospholipid vesicles in a cross-bridging mode (2005), Biochemistry, 44, 9382-9393.
Organisms: Rattus norvegicus
Natural substrates and products: CTP + choline phosphate -> diphosphate + CDP-choline (rate limiting enzyme for the synthesis of phosphatidylcholine)
Substrates and products: CTP + choline phosphate -> diphosphate + CDP-choline
Activators (+): Lipids (regulation of activity by reversible association with membrane lipids, activation of enzyme when bound to lipid vesicles, vesicles containing 1-palmitoyl-2-oleoyl-sn-glycero-3-phospho-L-serine or egg phosphatidylglycerol are more effective than vesicles containing 1,2-dioleoyl-sn-glycero-3-phosphoethanolamine, 1,2-dioleoyl-sn-glycerol, or egg phosphatidylcholine)
Localisation: membrane (enzyme is activated when bound to vesicles)
Source tissue: liver
Post-translational modification: phosphoprotein (C-terminal region is highly phosphorylated, phosphorylation decreases membrane affinity and is therefore involved in regulation of enzyme activity)
Subunits: dimer
Cloning: expressed in High 5 cells
Purification: recombinant protein
Names used: CCTalpha

Helmink, B.A.; Friesen, J.A. Characterization of a lipid activated CTP:phosphocholine cytidylyltransferase from Drosophila melanogaster (2004), Biochim. Biophys. Acta, 1683, 78-88.
Organisms: Drosophila melanogaster
Natural substrates and products: CTP + choline phosphate -> diphosphate + CDP-choline (rate limiting enzyme for the synthesis of phosphatidylcholine)
Substrates and products: CTP + choline phosphate -> diphosphate + CDP-choline
Activators (+): Lipids (regulation of activity by reversible association with membrane lipids, preferentially activated by anionic lipids, highest activation with phosphatidylcholine vesicles containing diphosphatidylglycerol (29fold), less activation with vesicles containing phosphatidylserine (16fold), phosphatidylinositol (21fold), phosphatidylethanolamine (17fold), and oleate (13fold), compared to free enzyme 5fold activation with enzyme associated with pure phosphatidylcholine vesicles)
KM: 0.5 mM for choline phosphate (purified native enzyme, pH 7.0, 37°C); 0.64 mM for choline phosphate (purified His-tagged enzyme, pH 7.0, 37°C); 0.72 mM for CTP (purified native enzyme, pH 7.0, 37°C); 0.81 mM for CTP (purified His-tagged enzyme, pH 7.0, 37°C)
Localisation: membrane (enzyme is activated when bound to vesicles)
Post-translational modification: phosphoprotein (phosphorylated on serine and threonine but not on tyrosine residues)
Subunits: x * 44000, SDS-PAGE
Molecular weight: 44000 Da (x * 44000, SDS-PAGE)
Cloning: expressed as native and His-tag fusion protein in Sf9 insect cells, native protein expressed in Escherichia coli but expressed protein was found to be misfolded
Purification: native and His-tag protein
Names used: CCT2

Xie, M.; Smith, J.L.; Ding, Z.; Zhang, D.; Cornell, R.B. Membrane binding modulates the quaternary structure of CTP:phosphocholine cytidylyltransferase (2004), J. Biol. Chem., 279, 28817-28825.
Organisms: Rattus norvegicus
Natural substrates and products: CTP + choline phosphate -> diphosphate + CDP-choline (rate limiting enzyme for the synthesis of phosphatidylcholine)
Substrates and products: CTP + choline phosphate -> diphosphate + CDP-choline
Activators (+): Lipids (regulation of activity by reversible association with membranes containing anionic lipids)
Localisation: membrane (enzyme is activated when bound to vesicles)
Variants: C113S (no significant effect of activity); C139S (no significant effect of activity); C354S (no significant effect of activity); C359S (no significant effect of activity); C37S (unable to form dimers); C68S (no significant effect of activity); C73S (no significant effect of activity)
Subunits: dimer (2 * 42000, SDS-PAGE)
Molecular weight: 42000 Da (2 * 42000, SDS-PAGE); 80000-110000 Da (diffuse band in SDS-PAGE using chemically cross-linked protein)
Cloning: native and mutant enzyme expressed as His-tag fusion proteins in COS-1 cells
Purification: recombinant enzymes using His-tag
Names used: CCTalpha

Ridsdale, R.; Tseu, I.; Roth-Kleiner, M.; Wang, J.; Post, M. Increased phosphatidylcholine production but disrupted glycogen metabolism in fetal type II cells of mice that overexpress CTP:phosphocholine cytidylyltransferase (2004), J. Biol. Chem., 279, 55946-55957.
Organisms: Mus musculus, Rattus norvegicus
Natural substrates and products: CTP + choline phosphate -> diphosphate + CDP-choline (rate limiting enzyme for the synthesis of phosphatidylcholine) [Mus musculus, Rattus norvegicus]
Substrates and products: CTP + choline phosphate -> diphosphate + CDP-choline [Mus musculus, Rattus norvegicus]
Activators (+): Lipids (regulation of activity by reversible association with membrane lipids) [Mus musculus, Rattus norvegicus]
Localisation: membrane (enzyme is activated when bound to vesicles) [Mus musculus, Rattus norvegicus]
Source tissue: lung [Mus musculus, Rattus norvegicus]
Post-translational modification: phosphoprotein (16 serine and 2 tyrosine residues available for phosphorylation, phosphorylation is associated with decreased membrane binding and therefore, decreased activity) [Mus musculus, Rattus norvegicus]
Cloning: full length enzyme and various truncated enzymes expressed in transgenic mice [Rattus norvegicus]
Names used: four isoforms, CCTalpha ubiquitously expressed, whereas CCTbeta 1,-2, and -3 restricted in distribution [Mus musculus, Rattus norvegicus]

Bogan, M.J.; Agnes, G.R.; Pio, F.; Cornell, R.B. Interdomain and membrane interactions of CTP:phosphocholine cytidylyltransferase revealed via limited proteolysis and mass spectrometry (2005), J. Biol. Chem., 280, 19613-19624.
Organisms: Rattus norvegicus
Natural substrates and products: CTP + choline phosphate -> diphosphate + CDP-choline (rate limiting enzyme for the synthesis of phosphatidylcholine)
Substrates and products: CTP + choline phosphate -> diphosphate + CDP-choline
Activators (+): Lipids (regulation of activity by reversible association with membranes containing anionic lipids)
Localisation: membrane (enzyme is activated when bound to vesicles); soluble (CCTalpha)
Post-translational modification: phosphoprotein
Subunits: dimer (2 * 41724, calculated from the deduced amino acid sequence, 2 * 42211, mass spectrometry, phosphorylated protein)
Molecular weight: 41724 Da (2 * 41724, calculated from the deduced amino acid sequence, 2 * 42211, mass spectrometry, phosphorylated protein); 42211 Da (2 * 41724, calculated from the deduced amino acid sequence, 2 * 42211, mass spectrometry, phosphorylated protein)
Cloning: expressed in insect cells

Jackowski, S.; Fagone, P. CTP:phosphocholine cytidylyltransferase: Paving the way from gene to membrane (2005), J. Biol. Chem., 280, 853-856.
Organisms: Arabidopsis thaliana, Homo sapiens, Mus musculus
Natural substrates and products: CTP + choline phosphate -> diphosphate + CDP-choline (rate limiting enzyme for the synthesis of phosphatidylcholine, inhibition of CCT triggers apoptosis) [Homo sapiens]; CTP + choline phosphate -> diphosphate + CDP-choline (rate limiting enzyme for the synthesis of phosphatidylcholine, inhibition of CCT triggers apoptosis, disruption of CCTbeta leads to gonadal dysfunction and reduced fertility) [Mus musculus]; CTP + choline phosphate -> diphosphate + CDP-choline (rate limiting enzyme for the synthesis of phosphatidylcholine, inhibition of CCT triggers apoptosis, involved in cold acclimation) [Arabidopsis thaliana]
Substrates and products: CTP + choline phosphate -> diphosphate + CDP-choline [Mus musculus, Homo sapiens, Arabidopsis thaliana]
Activators (+): Lipids (regulation of activity by reversible association with membrane lipids) [Mus musculus, Homo sapiens, Arabidopsis thaliana]
Inhibitors (-): ceramide (short chain ceramides) [Homo sapiens, Mus musculus]
Localisation: cytoplasm (membrane associated) [Mus musculus, Homo sapiens]; membrane (enzyme is activated when bound to vesicles) [Mus musculus, Homo sapiens, Arabidopsis thaliana]; nucleus (CCTalpha, CCTbeta is not found in the nucleus) [Mus musculus, Homo sapiens]
Source tissue: alveolar cell (high expression of enzyme) [Mus musculus, Homo sapiens]; brain (equal expression of CCT alpha and CCT beta) [Mus musculus, Homo sapiens]; CCTalpha expressed in virtually every tissue [Mus musculus, Homo sapiens]
Post-translational modification: phosphoprotein (phosphorylation reduces membrane binding and therefore decreases activity) [Mus musculus, Homo sapiens, Arabidopsis thaliana]
Subunits: dimer [Mus musculus, Homo sapiens, Arabidopsis thaliana]
Names used: different isoforms, CCTalpha and CCTbeta 1, -2, and -3 [Homo sapiens]; different isoforms, CCTalpha and CCTbeta 2 and -3, CCTbeta 1 is not found in mice [Mus musculus]; two different isoforms [Arabidopsis thaliana]

Adibhatla, R.M.; Hatcher, J.F.; Dempsey, R.J. Cytidine-5'-diphosphocholine affects CTP-phosphocholine cytidylyltransferase and lyso-phosphatidylcholine after transient brain ischemia (2004), J. Neurosci. Res., 76, 390-396.
Organisms: Meriones unguiculatus
Protein: male Mongolian gerbil, induction of brain ischemia resulted in loss of enzyme activity in cytosol and membrane
Natural substrates and products: CTP + choline phosphate -> diphosphate + CDP-choline (rate limiting enzyme for the synthesis of phosphatidylcholine)
Substrates and products: CTP + choline phosphate -> diphosphate + CDP-choline
Activators (+): Lipids (regulation of activity by reversible association with membrane lipids); CDP-choline increases enzyme activity after induction of ischemia
Inhibitors (-): lyso-phosphatidylcholine
Localisation: cytoplasm (distributed between cytosol and membrane, lipid environment required for activity); membrane (distributed between cytosol and membrane, lipid environment required for activity); membrane (enzyme is activated when bound to vesicles); nucleus
Source tissue: brain
Names used: CCTalpha (nuclear protein, soluble)

Hastings, C.; Rand, T.; Bergen, H.T.; Thliveris, J.A.; Shaw, A.R.; Lombaert, G.A.; Mantsch, H.H.; Giles, B.L.; Dakshinamurti, S.; Scott, J.E. Stachybotrys chartarum alters surfactant-related phospholipid synthesis and CTP:cholinephosphate cytidylyltransferase activity in isolated fetal rat type II cells (2005), Toxicol. Sci., 84, 186-194.
Organisms: Rattus norvegicus
Protein: fetal Sprague-Dawley rats
Natural substrates and products: CTP + choline phosphate -> diphosphate + CDP-choline (rate limiting enzyme for the synthesis of phosphatidylcholine)
Substrates and products: CTP + choline phosphate -> diphosphate + CDP-choline
Activators (+): Lipids (regulation of activity by reversible association with membrane lipids); phosphatidylglycerol
Inhibitors (-): inhibited with spore extract from Stachybotrys chartarum isolated in Cleveland, no effect with extracts from the same organism isolated in Hawaii
Localisation: membrane (enzyme is activated when bound to vesicles)
Source tissue: lung (isolated fetal rat type II cells)

Tilley, D.M.; Evans, C.R.; Larson, T.M.; Edwards, K.A.; Friesen, J.A. Identification and characterization of the nuclear isoform of Drosophila melanogaster CTP:phosphocholine cytidylyltransferase (2008), Biochemistry, 47, 11838-11846.
Organisms: Drosophila melanogaster
Protein: Pcyt1 (Q7K4C7), Pcyt2 (Q9W0D9)
Substrates and products: CTP + choline phosphate -> diphosphate + CDP-choline
Metals and ions: Ca2+ (Ca2+ yields approximately 9% of the activity seen with Mg2+, the cation preference of CCT1 is Mg2+ > Mn2+/Co2+ > Ca2+/Ni2+ > Zn2+); Co2+ (Co2+ results in significant activity at a concentration of 25 mM, with 41% of the activity seen with 25 mM Mg2+, the cation preference of CCT1 is Mg2+ > Mn2+/Co2+ > Ca2+/Ni2+ > Zn2+); Mg2+ (the cation preference of CCT1 is Mg2+ > Mn2+/Co2+ > Ca2+/Ni2+ > Zn2+); Mn2+ (Mn2+ results in significant activity at a concentration of 25 mM, with 51% of the activity seen with 25 mM Mg2+, the cation preference of CCT1 is Mg2+ > Mn2+/Co2+ > Ca2+/Ni2+ > Zn2+); Ni2+ (Ni2+ yields approximately 9% of the activity seen with Mg2+, the cation preference of CCT1 is Mg2+ > Mn2+/Co2+ > Ca2+/Ni2+ > Zn2+); Zn2+ (Zn2+ results in catalytic activity of only 1% when compared to the activity in the presence of Mg2+, the cation preference of CCT1 is Mg2+ > Mn2+/Co2+ > Ca2+/Ni2+ > Zn2+)
Activators (+): diphosphatidylglycerol; phosphatidylethanolamine and phosphatidic acid do not have a significant effect on CCT1 activity; oleate; phosphatidylcholine (6fold enhancement of activity at 0.025 mM); phosphatidylglycerol; phosphatidylinositol; phosphatidylserine
KM: 0.63 mM for choline phosphate (isozyme CCT2); 0.81 mM for CTP (isozyme CCT2); 1.21 mM for CTP (isozyme CCT1); 2.29 mM for choline phosphate (isozyme CCT1)
Localisation: cytoplasm (isozyme CCT2); nucleus (isozyme CCT1)
Cloning: expressed in Sf9 cells and Schneider 2 cells
Purification: Talon metal affinity column chromatography
Names used: CCT1 (isozyme); CCT2 (isozyme); CTP:phosphocholine cytidylyltransferase

Gunter, C.; Frank, M.; Tian, Y.; Murti, K.G.; Rehg, J.E.; Jackowski, S. Probucol therapy overcomes the reproductive defect in CTP: phosphocholine cytidylyltransferase beta2 knockout mice (2007), Biochim. Biophys. Acta, 1771, 845-852.
Organisms: Mus musculus
Protein: Pcyt1a (P49586), Pcyt1b (Q811Q9)
Substrates and products: CTP + choline phosphate -> diphosphate + CDP-choline
Activators (+): probucol does not have any diret stimulatory effect on CCT
Source tissue: brain (isozyme CCTbeta2); ovary (isozyme CCTbeta2)
Variants: loss of the CCTbeta2 isoform expression in mice results in gonadal dysfunction
Cloning: isozyme CCTalpha is expressed in baculovirus-infected cells
Purification: Ni-NTA column chromatography
Names used: CCTalpha (isozyme); CCTbeta2 (isozyme); CTP:phosphocholine cytidylyltransferase beta2

Marcucci, H.; Elena, C.; Gilardoni, P.; Banchio, C. Characterization of the murine CTP:phosphocholine cytidylyltransferase beta gene promoter (2008), Biochim. Biophys. Acta, 1781, 254-262.
Organisms: Mus musculus
Substrates and products: CTP + choline phosphate -> diphosphate + CDP-choline
Activators (+): activator protein-1 (potential regulator of CCTbeta2 expression in neuronal cells)
Source tissue: brain; C3H10T1/2 cell; Neuro-2a cell; TM-4 cell
Names used: CCTalpha (isozyme); CCTbeta2 (isozyme); CCTbeta3 (isozyme); CTP:phosphocholine cytidylyltransferase

Kacher, Y.; Golan, A.; Pewzner-Jung, Y.; Futerman, A.H. Changes in macrophage morphology in a Gaucher disease model are dependent on CTP:phosphocholine cytidylyltransferase alpha (2007), Blood Cells Mol. Dis., 39, 124-129.
Organisms: Homo sapiens, Mus musculus
Substrates and products: CTP + choline phosphate -> diphosphate + CDP-choline [Mus musculus, Homo sapiens]
Activators (+): conduritol-B-epoxide (treatment of macrophages with 0.5 mM conduritol-B-epoxide results in elevated activity of CCT) [Mus musculus, Homo sapiens]
Source tissue: macrophage (CCTalpha is the major CCT isoform in macrophages) [Mus musculus, Homo sapiens]
Application: medicine (possible role for macrophage CCTalpha in Gaucher disease pathology) [Mus musculus, Homo sapiens]
Names used: CCTalpha (isozyme) [Mus musculus, Homo sapiens]; CTP:phosphocholine cytidylyltransferase alpha [Mus musculus, Homo sapiens]

Banchio, C.; Lingrell, S.; Vance, D.E. Sp-1 binds promoter elements that are regulated by retinoblastoma and regulate CTP:phosphocholine cytidylyltransferase-alpha transcription (2007), J. Biol. Chem., 282, 14827-14835.
Organisms: Mus musculus
Substrates and products: CTP + choline phosphate -> diphosphate + CDP-choline
Activators (+): retinoblastoma protein (regulates CTalpha expression by different mechanisms depending on the phase of the cell cycle, the regulation of CTalpha expression requires both the Sp1 and the retinoblastoma control elements); Sp1 (Sp1 stimulates CTalpha transcription, and Sp1-mediated transcription is stimulated by the retinoblastoma protein)
Source tissue: C3H10T1/2 cell; MEF cell
Names used: CTalpha; CTP:phosphocholine cytidylyltransferase-alpha

Chen, B.B.; Mallampalli, R.K. Calmodulin binds and stabilizes the regulatory enzyme, CTP:phosphocholine cytidylyltransferase (2007), J. Biol. Chem., 282, 33494-33506.
Organisms: Mus musculus
Substrates and products: CTP + choline phosphate -> diphosphate + CDP-choline
Inhibitors (-): calpain (calpain degrades CCTalpha, 0.6 pmol of calpain effectively cleaves 80% of purified CCTalpha (0.7 pmol) in the absence of calmodulin)
Variants: Q243A (the mutation results in loss of calmodulin binding and leads to complete calpain resistance in vitro and in vivo)
Subunits: heterodimer (1 * 80000 + 1 * 30000)
Molecular weight: 30000 Da (1 * 80000 + 1 * 30000); 80000 Da (1 * 80000 + 1 * 30000)
Stability: calmodulin stabilizes CCTalpha from calpain proteolysis
Cloning: expressed in Escherichia coli
Names used: CCTalpha; CTP:phosphocholine cytidylyltransferase

Carter, J.M.; Demizieux, L.; Campenot, R.B.; Vance, D.E.; Vance, J.E. Phosphatidylcholine biosynthesis via CTP:phosphocholine cytidylyltransferase beta2 facilitates neurite outgrowth and branching (2008), J. Biol. Chem., 283, 202-212.
Organisms: Rattus norvegicus
Natural substrates and products: CTbeta2 facilitates neurite outgrowth and branching
Substrates and products: CTP + choline phosphate -> diphosphate + CDP-choline
Source tissue: brain (CTbeta2 mRNA is highly expressed in the brain); neuron (CTbeta2 is abundant in axons of sympathetic neurons and retinal ganglion cells)
Cloning: expressed in PC-12 cells
Names used: CTbeta2; CTP:phosphocholine cytidylyltransferase beta2

Jacobs, R.L.; Lingrell, S.; Zhao, Y.; Francis, G.A.; Vance, D.E. Hepatic CTP:phosphocholine cytidylyltransferase-alpha is a critical predictor of plasma high density lipoprotein and very low density lipoprotein (2008), J. Biol. Chem., 283, 2147-2155.
Organisms: Mus musculus
Natural substrates and products: key regulatory enzyme in the CDP-choline pathway for the biosynthesis of phosphatidylcholine, hepatic phosphatidylcholine biosynthesis is an important regulator of plasma high density lipoprotein
Substrates and products: CTP + choline phosphate -> diphosphate + CDP-choline
Source tissue: hepatocyte
Cloning: expressed in an adenoviral system
Names used: CTalpha; CTP:phosphocholine cytidylyltransferase-alpha

Taneva, S.; Dennis, M.K.; Ding, Z.; Smith, J.L.; Cornell, R.B. Contribution of each membrane binding domain of the CTP:phosphocholine cytidylyltransferase-alpha dimer to its activation, membrane Binding, and membrane cross-bridging (2008), J. Biol. Chem., 283, 28137-28148.
Organisms: Rattus norvegicus
Substrates and products: CTP + choline phosphate -> diphosphate + CDP-choline
Localisation: soluble
Variants: K122A (catalytically inactive)
Subunits: homodimer (soluble full-length enzyme)
Cloning: expressed in Escherichia coli Rosetta cells and expressed by baculovirus infection of Trichoplusia ni cells
Purification: Ni-NTA column chromatography
Names used: CCTalpha; CTP:phosphocholine cytidylyltransferase-alpha

Gehrig, K.; Cornell, R.B.; Ridgway, N.D. Expansion of the nucleoplasmic reticulum requires the coordinated activity of lamins and CTP:phosphocholine cytidylyltransferase alpha (2008), Mol. Biol. Cell, 19, 237-247.
Organisms: Homo sapiens
Substrates and products: CTP + choline phosphate -> diphosphate + CDP-choline
Localisation: nuclear envelope; nucleoplasmic reticulum (reversibly translocates to nuclear tubules projecting from the nucleoplasmic reticulum in response to oleate)
Cloning: expressed in CHO-58 cells
Names used: CCTalpha; CTP:phosphocholine cytidylyltransferase alpha

Tian, Y.; Zhou, R.; Rehg, J.E.; Jackowski, S. Role of phosphocholine cytidylyltransferase alpha in lung development (2007), Mol. Cell. Biol., 27, 975-982.
Organisms: Mus musculus
Substrates and products: CTP + choline phosphate -> diphosphate + CDP-choline
Source tissue: lung (CCTalpha expression is highest in lung)
Variants: deletion of CCTalpha beginning at embryonic day 7.5 does not restrict lung development but results in severe respiratory failure at birth
Names used: CCTalpha; phosphocholine cytidylyltransferase alpha

Ridsdale, R.; Tseu, I.; Wang, J.; Post, M. Functions of membrane binding domain of CTP:phosphocholine cytidylyltransferase in alveolar type II cells (2009), Am. J. Respir. Cell Mol. Biol., 43, 74-87.
Organisms: Rattus norvegicus
Variants: I272R (part of the M-domain); I275R (part of the M-domain); L274R (part of the M-domain); V267R (part of the M-domain); V267R/I272R (part of the M-domain); V267R/I272R/L274R (part of the M-domain); V267R/I272R/L274R/I275R (part of the M-domain)
Subunits: homodimer (2 * 42000, SDS-PAGE, Transmission electron microscopy)
Molecular weight: 42000 Da (2 * 42000, SDS-PAGE, Transmission electron microscopy)
Cloning: expressed in A-549 cell
Names used: CTP:phosphocholine cytidylyltransferase alpha-isoform

Braker, J.D.; Hodel, K.J.; Mullins, D.R.; Friesen, J.A. Identification of hydrophobic amino acids required for lipid activation of C. elegans CTP:phosphocholine cytidylyltransferase (2009), Arch. Biochem. Biophys., 492, 10-16.
Organisms: Caenorhabditis elegans
Protein: pcyt-1 (Q3HKC4)
Substrates and products: CTP + choline phosphate -> diphosphate + CDP-choline
Activators (+): lipid activation
Specific activity: 10 µmol/min/mg (wild-type protein in the presence of 0.01 mM phosphatidylcholine:oleate)
Variants: F260D (part of a putative amphipathic alpha helix); F260K (part of a putative amphipathic alpha helix); F260L (part of a putative amphipathic alpha helix); F260V (part of a putative amphipathic alpha helix); F269I (part of a putative amphipathic alpha helix); I256S (part of a putative amphipathic alpha helix); I257S (part of a putative amphipathic alpha helix); L246S (part of a putative amphipathic alpha helix); L246S/W249S/I256S/I257S (part of a putative amphipathic alpha helix); W249S (part of a putative amphipathic alpha helix)
Cloning: His-tagged version expressed in Sf9 cell using a baculovirus exression system
Purification: TALON Co2+ metal affinity chromatography
Names used: CTP:phosphocholine cytidylyltransferase

Gehrig, K.; Lagace, T.A.; Ridgway, N.D. Oxysterol activation of phosphatidylcholine synthesis involves CTP:phosphocholine cytidylyltransferase alpha translocation to the nuclear envelope (2009), Biochem. J., 418, 209-217.
Organisms: Cricetulus griseus
Source tissue: CHO-7 cell
Names used: CTP:phosphocholine cytidylyltransferase alpha

Okamura, K.; Yamashita, S.; Ando, H.; Horibata, Y.; Aoyama, C.; Takagishi, K.; Izumi, T.; Vance, D.E.; Sugimoto, H. Identification of nuclear localization and nuclear export signals in Ets2, and the transcriptional regulation of Ets2 and CTP:phosphocholine cytidylyltransferase alpha in tetradecanoyl-13-acetate or macrophage-colony stimulating factor stimulated RAW264 cells (2009), Biochim. Biophys. Acta, 1791, 173-182.
Organisms: Mus musculus
Expression: up-regulated (after stimulation by 12-O-tetradecanoylphorbol-13-acetate)
Source tissue: RAW-264.7 cell
Names used: CTP:phosphocholine cytidylyltranspherase alpha

Lee, J.; Johnson, J.; Ding, Z.; Paetzel, M.; Cornell, R.B. Crystal structure of a mammalian CTP: phosphocholine cytidylyltransferase catalytic domain reveals novel active site residues within a highly conserved nucleotidyltransferase fold (2009), J. Biol. Chem., 284, 33535-33548.
Organisms: Rattus norvegicus
Protein: Pcyt1a (P19836)
Substrates and products: CTP + choline phosphate -> diphosphate + CDP-choline
KM: 0.33 mM for choline phosphate (wild-type deletion construct 1-236, 8.8 mM CTP); 0.48 mM for choline phosphate (Y173A mutant deletion construct 1-236, 8.8 mM CTP); 2.5 mM for choline phosphate (H168A mutant deletion construct 1-236, 8.8 mM CTP); 3.2 mM for choline phosphate (H168A/Y173A mutant deletion construct 1-236, 8.8 mM CTP); 7.3 mM for CTP (wild-type deletion construct 1-236, 1.5 mM choline phosphate); 7.7 mM for CTP (H168A mutant deletion construct 1-236, 1.5 mM choline phosphate); 7.7 mM for CTP (Y173A mutant deletion construct 1-236, 1.5 mM choline phosphate); 8.8 mM for CTP (H168A/Y173A mutant deletion construct 1-236, 1.5 mM choline phosphate)
Specific activity: 0.021 µmol/min/mg (H168A/Y173A mutant deletion construct 1-236, variable CTP concentration, 1.5 mM choline phosphate); 0.034 µmol/min/mg (H168A mutant deletion construct 1-236, variable CTP concentration, 1.5 mM choline phosphate); 0.055 µmol/min/mg (H168A/Y173A mutant deletion construct 1-236, variable choline phosphate concentration, 8.8 mM CTP); 0.069 µmol/min/mg (H168A mutant deletion construct 1-236, variable choline phosphate concentration, 8.8 mM CTP); 0.116 µmol/min/mg (Y173A mutant deletion construct 1-236, variable choline phosphate concentration, 8.8 mM CTP); 0.167 µmol/min/mg (Y173A mutant deletion construct 1-236, variable CTP concentration, 1.5 mM choline phosphate); 1.724 µmol/min/mg (wild-type deletion construct 1-236, variable choline phosphate concentration, 8.8 mM CTP); 3.399 µmol/min/mg (wild-type deletion construct 1-236, variable CTP concentration, 1.5 mM choline phosphate)
Variants: H168A (involved in catalysis); H168A/Y173A (involved in catalysis); deletion construct 1-236 (lacks the regulatory domain, displays constitutive activity); Y173A (involved in catalysis)
Subunits: homodimer (deletion construct 1-236, crystall structure analysis)
Crystal structure: sitting drop vapor-diffusion method
Cloning: deletion construct 1-236: expressed in T.ni cell using a baculovirus expression system, expressed in Escherichia coli BL21
Purification: CM- and Blue-Sepharose chromatography, gel filtartion
Names used: CTP:phosphocholine cytidylyltransferase